Pathway figure: IL-17A as a Potential Therapeutic Target for Patients on Peritoneal Dialysis
Paper: IL-17A as a Potential Therapeutic Target for Patients on Peritoneal Dialysis. Vanessa Marchant, et al. Biomolecules. 2020 Oct;10(10):1361. PMC7598617, F4
Candidate Homo sapiens genes, from OCR of the figure and alias matching: FOXP3, MTOR, STAT3, VDR, IL6, VIT, NLRP3

Caption: Potential therapeutic strategies modulating Th17/IL-17A response in damaged peritoneum: briefly, Peroxisome Proliferator-Activated Receptor-γ (PPAR-γ) agonists inhibit Th17 response via signal transducer and activator of transcription 3 (STAT3) blockade and downregulation of retinoid related orphan receptor γt (RORγt) and IL-6 but promote Treg response by the induction of anti-inflammatory cytokine IL-10. mTOR inhibition, via the hypoxia-induced factor-1 (HIF-1) pathway, downregulates Th17 response. Vitamin D receptor (VDR) activation and inhibition of the COX-2/PGE2 axis also target Th17 differentiation by decreased STAT3 activation and RORγt expression. Ala-Gln supplemented in PDF reduces IL-17A and IL-6 production. Other common drugs used in PD patients such as renin-angiotensin system (RAS) blockers, including angiotensin converting enzyme (ACE) inhibitors and angiotensin receptor blockers (ARBs), and statins may also modulate Th17 response. All these drugs also present other beneficial effects in the damaged peritoneum. Green arrows: activation, red arrows: inhibition.
